Organism: Blochmanniella floridana

Member: D-alanine--D-alanine ligase, gene ddl (Bfl474), UniProt Q7VRX1, EC 6.3.2.4
  2 D-alanine + ATP = D-alanyl-D-alanine + ADP + phosphate + H(+) [RHEA:11224]
  Cofactors: Mg(2+), Mn(2+)
  Location: Cytoplasm
  Function: Cell wall formation.
  Evidence for the pathway: by sequence model
Member: Phospho-N-acetylmuramoyl-pentapeptide-transferase, gene mraY (Bfl139), UniProt Q7VQJ0, EC 2.7.8.13
  UDP-N-acetyl-alpha-D-muramoyl-L-alanyl-gamma-D-glutamyl-meso-2,6-diaminopimeloyl-D-alanyl-D-alanine + di-trans,octa-cis-undecaprenyl phosphate = di-trans,octa-cis-undecaprenyl diphospho-N-acetyl-alpha-D-muramoyl-L-alanyl-D-glutamyl-meso-2,6-diaminopimeloyl-D-alanyl-D-alanine + UMP [RHEA:28386]
  Cofactors: Mg(2+)
  Location: Cell inner membrane; Multi-pass membrane protein
  Evidence for the pathway: by sequence model
Member: UDP-N-acetylglucosamine 1-carboxyvinyltransferase, gene murA (Bfl046), UniProt Q7VQS0, EC 2.5.1.7
  phosphoenolpyruvate + UDP-N-acetyl-alpha-D-glucosamine = UDP-N-acetyl-3-O-(1-carboxyvinyl)-alpha-D-glucosamine + phosphate [RHEA:18681]
  Location: Cytoplasm
  Function: Cell wall formation. Adds enolpyruvyl to UDP-N-acetylglucosamine.
  Evidence for the pathway: by sequence model
Member: UDP-N-acetylenolpyruvoylglucosamine reductase, gene murB (Bfl183), UniProt Q7VQF2, EC 1.3.1.98
  UDP-N-acetyl-alpha-D-muramate + NADP(+) = UDP-N-acetyl-3-O-(1-carboxyvinyl)-alpha-D-glucosamine + NADPH + H(+) [RHEA:12248]
  Cofactors: FAD
  Location: Cytoplasm
  Function: Cell wall formation.
  Evidence for the pathway: by sequence model
Member: UDP-N-acetylmuramate--L-alanine ligase, gene murC (Bfl143), UniProt Q7VQI7, EC 6.3.2.8
  UDP-N-acetyl-alpha-D-muramate + L-alanine + ATP = UDP-N-acetyl-alpha-D-muramoyl-L-alanine + ADP + phosphate + H(+) [RHEA:23372]
  Location: Cytoplasm
  Function: Cell wall formation.
  Evidence for the pathway: by sequence model
Member: UDP-N-acetylmuramoylalanine--D-glutamate ligase, gene murD (Bfl140), UniProt Q7VQI9, EC 6.3.2.9
  UDP-N-acetyl-alpha-D-muramoyl-L-alanine + D-glutamate + ATP = UDP-N-acetyl-alpha-D-muramoyl-L-alanyl-D-glutamate + ADP + phosphate + H(+) [RHEA:16429]
  Location: Cytoplasm
  Evidence for the pathway: by sequence model
Member: UDP-N-acetylmuramoyl-L-alanyl-D-glutamate--2,6-diaminopimelate ligase, gene murE (Bfl137), UniProt Q7VQJ2, EC 6.3.2.13
  UDP-N-acetyl-alpha-D-muramoyl-L-alanyl-D-glutamate + meso-2,6-diaminopimelate + ATP = UDP-N-acetyl-alpha-D-muramoyl-L-alanyl-gamma-D-glutamyl-meso-2,6-diaminopimelate + ADP + phosphate + H(+) [RHEA:23676]
  Cofactors: Mg(2+)
  Location: Cytoplasm
  Evidence for the pathway: by sequence model
Member: UDP-N-acetylglucosamine--N-acetylmuramyl-(pentapeptide) pyrophosphoryl-undecaprenol N-acetylglucosamine transferase, gene murG (Bfl142), UniProt Q7U346, EC 2.4.1.227
  di-trans,octa-cis-undecaprenyl diphospho-N-acetyl-alpha-D-muramoyl-L-alanyl-D-glutamyl-meso-2,6-diaminopimeloyl-D-alanyl-D-alanine + UDP-N-acetyl-alpha-D-glucosamine = di-trans,octa-cis-undecaprenyl diphospho-[N-acetyl-alpha-D-glucosaminyl-(1->4)]-N-acetyl-alpha-D-muramoyl-L-alanyl-D-glutamyl-meso-2,6-diaminopimeloyl-D-alanyl-D-alanine + UDP + H(+) [RHEA:31227]
  Location: Cell inner membrane; Peripheral membrane protein; Cytoplasmic side
  Function: Cell wall formation. Catalyzes the transfer of a GlcNAc subunit on undecaprenyl-pyrophosphoryl-MurNAc-pentapeptide (lipid intermediate I) to form undecaprenyl-pyrophosphoryl-MurNAc-(pentapeptide)GlcNAc (lipid intermediate II).
  Evidence for the pathway: by sequence model

Pathway: peptidoglycan biosynthesis (cell wall biogenesis) in Blochmanniella floridana.
